Events in order:
1. Key event: Abnormal, Roll change within caste [population level]
2. Key event: Reduced, Brood care [population level]
3. Adverse outcome: impaired, Larval development [population level]
4. Adverse outcome: Death/Failure, Colony [population level]

Causal links:
- Abnormal, Roll change within caste -> Reduced, Brood care (adjacent)
- Reduced, Brood care -> impaired, Larval development (adjacent)
- impaired, Larval development -> Death/Failure, Colony (adjacent)

Taxa (evidence): Honey bee

Name: Abnormal role change in worker caste contributes to reduced brood care and leads to colony loss/failure
Adverse outcome pathway 82, AOP-Wiki. Short name: Chane in caste - Colony loss